MNXR174878: ATP phosphohydrolase (disaccharide-importing)

Reaction: 1-O-alpha-D-glucopyranosyl-D-mannitol (MNXM1369099) [side 1] + H(+) (MNXM1) [side 1] + ADP (MNXM40333) [side 1] + phosphate (MNXM9) [side 1] = 1-O-alpha-D-glucopyranosyl-D-mannitol (MNXM1369099) [side 2] + ATP (MNXM3) [side 1] + H2O (WATER) [side 1]
Mass and charge balanced. Transport between compartments.
Compounds:
- 1-O-alpha-D-glucopyranosyl-D-mannitol (MNXM1369099; chebi:192265), C12H24O11, charge 0, SMILES OC[C@@H](O)[C@@H](O)[C@H](O)[C@H](O)CO[C@H]1O[C@H](CO)[C@@H](O)[C@H](O)[C@H]1O
- H(+) (MNXM1; mnx:PROTON), H, charge 1, SMILES [H+]
- ADP (MNXM40333; chebi:456216), C10H12N5O10P2, charge -3, SMILES NC1=NC=NC2=C1N=CN2[C@@H]1O[C@H](COP(=O)([O-])OP(=O)([O-])[O-])[C@@H](O)[C@H]1O
- phosphate (MNXM9; chebi:43474), HO4P, charge -2, SMILES [H]OP(=O)([O-])[O-]
- ATP (MNXM3; chebi:30616), C10H12N5O13P3, charge -4, SMILES NC1=NC=NC2=C1N=CN2[C@@H]1O[C@H](COP(=O)([O-])OP(=O)([O-])OP(=O)([O-])[O-])[C@@H](O)[C@H]1O
- H2O (WATER; mnx:WATER), H2O, charge 0, SMILES [H]O[H]
EC numbers: 3.6.3.18 (Transferred entry: 7.5.2.2)

The same reaction in each source database:
- ModelSEED rxn18559 (ATP phosphohydrolase (disaccharide-importing); 3.6.3.18-RXN.ce.metaexp.CPD-6021_CPD-6021; oligosaccharide-transporting ATPase): H2O [inside] + ATP [inside] + 1-O-beta-D-glucopyranosyl-D-mannitol [outside] = ADP [inside] + Phosphate [inside] + H+ [inside] + 1-O-beta-D-glucopyranosyl-D-mannitol [inside]
